# Exocrine pancreas
Organism: Homo sapiens
Source: UniProt tissue, tissue

Members (4):
- KCNJ5, KCNJ6, REG3G, ZFPL1